MNXR189423: cyclohexa-1,5-diene-1-carbonyl-CoA:ferredoxin oxidoreductase (aromatizing, ATP-forming)

Reaction: AH2 (MNXM1102421) + benzoyl-CoA (MNXM1363941) + 2 ATP (MNXM3) + 2 H2O (WATER) = cyclohexa-1,5-diene-1-carbonyl-CoA (MNXM1657) + A (MNXM35) + 2 ADP (MNXM40333) + 2 phosphate (MNXM9)
Not balanced or not checked.
Compounds:
- AH2 (MNXM1102421; seedM:cpd11610)
- benzoyl-CoA (MNXM1363941; chebi:57369), C28H36N7O17P3S, charge -4, SMILES CC(C)(COP(=O)([O-])OP(=O)([O-])OC[C@H]1O[C@@H](N2C=NC3=C2N=CN=C3N)[C@H](O)[C@@H]1OP(=O)([O-])[O-])[C@@H](O)C(=O)NCCC(=O)NCCSC(=O)C1=CC=CC=C1
- ATP (MNXM3; chebi:30616), C10H12N5O13P3, charge -4, SMILES NC1=NC=NC2=C1N=CN2[C@@H]1O[C@H](COP(=O)([O-])OP(=O)([O-])OP(=O)([O-])[O-])[C@@H](O)[C@H]1O
- H2O (WATER; mnx:WATER), H2O, charge 0, SMILES [H]O[H]
- cyclohexa-1,5-diene-1-carbonyl-CoA (MNXM1657; chebi:57374), C28H38N7O17P3S, charge -4, SMILES CC(C)(COP(=O)([O-])OP(=O)([O-])OC[C@H]1O[C@@H](N2C=NC3=C2N=CN=C3N)[C@H](O)[C@@H]1OP(=O)([O-])[O-])[C@@H](O)C(=O)NCCC(=O)NCCSC(=O)C1=CCCC=C1
- A (MNXM35; chebi:13193), H4*, charge 0, SMILES [H][*]([H])([H])[H]
- ADP (MNXM40333; chebi:456216), C10H12N5O10P2, charge -3, SMILES NC1=NC=NC2=C1N=CN2[C@@H]1O[C@H](COP(=O)([O-])OP(=O)([O-])[O-])[C@@H](O)[C@H]1O
- phosphate (MNXM9; chebi:43474), HO4P, charge -2, SMILES [H]OP(=O)([O-])[O-]
EC numbers: 1.3.7.8 (benzoyl-CoA reductase)

The same reaction in each source database:
- ModelSEED rxn06167 (cyclohexa-1,5-diene-1-carbonyl-CoA:ferredoxin oxidoreductase (aromatizing, ATP-forming); Cyclohexa-1,5-diene-1-carbonyl-CoA:acceptor; R02451): 2 H2O + 2 ATP + Benzoyl-CoA + AH2 = 2 ADP + 2 Phosphate + Cyclohexa-1,5-dienecarbonyl-CoA + A
